RCOM_1046270 (Glycerophosphocholine acyltransferase 1, B9RK42), Ricinus communis

Lipid metabolism enzyme curated in SwissLipids (SLP:000001891). Curated reactions: 6.

- 1 choline alfoscerate + 1 hexadecanoyl-CoA => 1 CoA + 1 Lysophosphatidylcholine (16:0) [RHEA:56149]
- 1 choline alfoscerate + 1 (9Z,12Z,15Z)-octadecatrienoyl-CoA => 1 (9Z,12Z,15Z-octadecatrienoyl)-sn-glycero-3-phosphocholine + 1 CoA [RHEA:56165]
- 1 (9Z,12Z)-octadecadienoyl-CoA + 1 choline alfoscerate => 1 (9Z,12Z-octadecadienoyl)-sn-glycero-3-phosphocholine + 1 CoA [RHEA:56153]
- 1 choline alfoscerate + 1 12-hydroxy-(9Z)-octadecenoyl-CoA => 1 CoA + 1 (12-hydroxy-9Z-octadecenoyl)-sn-glycero-3-phosphocholine [RHEA:56157]
- 1 (9Z)-hexadecenoyl-CoA + 1 choline alfoscerate => 1 CoA + 1 (9Z-hexadecenoyl)-sn-glycero-3-phosphocholine [RHEA:56229]
- 1 (9Z)-octadecenoyl-CoA + 1 choline alfoscerate => 1 (9Z)-octadecenoyl-glycero-3-phosphocholine + 1 CoA [RHEA:56169]